Organism: Homo sapiens

Complexes listed under this subunit:
1. [this subunit] x2 [PDB; PDB:3db5]

Subunit: PRDM4